Heme O biosynthesis in Bartonella quintana (strain Toulouse) (Rochalimaea quintana)

Class: Porphyrin-containing compound metabolism

Sub-pathway: heme O from protoheme
Step 1 of 1: Protoheme IX farnesyltransferase, gene ctaB (BQ03590), UniProt Q6G0D0, EC 2.5.1.141
  heme b + (2E,6E)-farnesyl diphosphate + H2O = Fe(II)-heme o + diphosphate [RHEA:28070]
  Location: Cell inner membrane; Multi-pass membrane protein
  Function: Converts heme B (protoheme IX) to heme O by substitution of the vinyl group on carbon 2 of heme B porphyrin ring with a hydroxyethyl farnesyl side group.
  Evidence for the pathway: by sequence model
